Genes involved in monoamine pathways cluster together
A dictionary of behavioral motifs reveals clusters of genes affecting Caenorhabditis elegans locomotion. André E. X. Brown, et al. Proc Natl Acad Sci U S A. 2013 Jan 8;110(2):791-796. PMC3545781, F4

Genes involved in monoamine pathways cluster together. In each panel, genes in the indicated class of monoamine signaling are highlighted in red. The mean ± SE of the shortest path connecting each pathway member is listed below the network. Cases where the intragroup distance is significantly smaller than the network overall based on a Wilcoxon rank-sum test are highlighted in red. In the case of serotonin, the results are also shown without cat-4 and bas-1 because they encode molecules required for both serotonin and dopamine biosynthesis. Included genes are as follows: dopamine and receptors: cat-2(e1112), dop-1(vs101), dop-1(vs100); dop-2(vs105), dop-1(vs100); dop-2(vs105); dop-3(vs106), dop-1(vs100); dop-3(vs106), dop-2(vs105), dop-2(vs105); dop-3(vs106), dop-3(vs106), dop-4(tm1392), bas-1(ad446), cat-4(e1141). Serotonin and receptors: bas-1(ad446), cat-4(e1141), ser-1(ok345), ser-4(ok512), ser-5(tm2654), ser-7(tm1325), tph-1(mg280). Tyramine and receptors: tdc-1(n3419), tyra-2(tm1846), tyra-3(ok325), ser-2(pk1357). Octopamine and receptors: octr-1(ok371), tdc-1(n3419), ser-6(tm2146), tbh-1(n3247).
